Vitamin K epoxide
KEGG compound C16711

## Properties
* Formula: C11H7O3R

## Reactions
* Vitamin K + Oxidized dithiothreitol + H2O <=> Vitamin K epoxide + Dithiothreitol (R03645, EC 1.17.4.4)

## Comment
* Generic compound in reaction hierarchy

## Cross-references
* PubChem: 96023235
* ChEBI: 28371
